Glycine biosynthesis in Chlamydia trachomatis serovar L2b (strain UCH-1/proctitis)

Class: Amino-acid biosynthesis

Sub-pathway: glycine from L-serine
Step 1 of 1: Serine hydroxymethyltransferase, gene glyA (CTLon_0687), UniProt B0BC69, EC 2.1.2.1
  (6R)-5,10-methylene-5,6,7,8-tetrahydrofolate + glycine + H2O = (6S)-5,6,7,8-tetrahydrofolate + L-serine [RHEA:15481]
  Cofactors: pyridoxal 5'-phosphate
  Location: Cytoplasm
  Evidence for the pathway: by sequence model
